MNXR131659: S-methyl-5'-thioadenosine phosphorylase

Reaction: 5-(methylsulfanyl)-alpha-D-ribose 1-phosphate (MNXM1363840) + 6-methylpurine (MNXM38885) = 5'-Deoxy-5'-(methylthio)-6-methylpurine-ribonucleoside (MNXM166496) + phosphate (MNXM9)
Not balanced or not checked.
Compounds:
- 5-(methylsulfanyl)-alpha-D-ribose 1-phosphate (MNXM1363840; chebi:58533), C6H11O7PS, charge -2, SMILES CSC[C@H]1O[C@H](OP(=O)([O-])[O-])[C@H](O)[C@@H]1O
- 6-methylpurine (MNXM38885; chebi:40274), C6H6N4, charge 0, SMILES CC1=C2N=CNC2=NC=N1
- 5'-Deoxy-5'-(methylthio)-6-methylpurine-ribonucleoside (MNXM166496; sabiorkM:28236)
- phosphate (MNXM9; chebi:43474), HO4P, charge -2, SMILES [H]OP(=O)([O-])[O-]
EC numbers: 2.4.2.28 (S-methyl-5'-thioadenosine phosphorylase)

The same reaction in each source database:
- SABIO-RK 12991: 5-Methylthio-D-ribose 1-phosphate + 6-Methylpurine = Phosphate + 5'-Deoxy-5'-(methylthio)-6-methylpurine-ribonucleoside
